iDPM21RW: Model of Dolosigranulum pigrum 83VPs KB5 (BioModels MODEL2012220003): Carbon metabolism - Dolosigranulum pigrum
Organism: Dolosigranulum pigrum
43 reactions and 51 genes.

1. Acetate kinase (ACKr), EC 2.7.2.15, 2.7.2.1
   Acetate + ATP <=> Acetyl phosphate + ADP  (cytosol)
   Genes: WP_077862727.1
   Rhea 11354, 11355; KEGG R00315; MetaNetX MNXR95269

2. Phosphotransacetylase (PTAr), EC 2.3.1.8
   Acetyl-CoA + Phosphate <=> Acetyl phosphate + CoA  (cytosol)
   Genes: WP_143333768.1
   Rhea 19523, 19524; KEGG R00230; MetaNetX MNXR103319

3. Carbamate kinase (CBMKr), EC 2.7.2.2
   ATP + CO2 + Ammonium <=> ADP + Carbamoyl phosphate + 2 H+  (cytosol)
   Genes: WP_004634731.1
   Rhea 10155, 10153; KEGG R00150; MetaNetX MNXR96482

4. Dihydroxyacetone kinase (DHAK), EC 2.7.1.29
   ATP + Dihydroxyacetone => ADP + Dihydroxyacetone phosphate + H+  (cytosol)
   Genes: WP_004634720.1 or WP_112787558.1
   Rhea 15773, 15774; KEGG R01011; MetaNetX MNXR97361

5. Fructose-bisphosphate aldolase (FBA), EC 4.1.2.13
   D-Fructose 1,6-bisphosphate <=> Dihydroxyacetone phosphate + Glyceraldehyde 3-phosphate  (cytosol)
   Genes: WP_004634719.1 or WP_004634742.1
   Rhea 14729, 14730; KEGG R01068; MetaNetX MNXR99459

6. Sedoheptulose 1,7-bisphosphate D-glyceraldehyde-3-phosphate-lyase (FBA3), EC 4.1.2.13, 4.1.2.-
   Sedoheptulose 1,7-bisphosphate <=> Dihydroxyacetone phosphate + D-Erythrose 4-phosphate  (cytosol)
   Genes: WP_004634719.1
   Rhea 30170, 30168; KEGG R01829; MetaNetX MNXR99461

7. Triose-phosphate isomerase (TPI), EC 5.3.1.1
   Dihydroxyacetone phosphate <=> Glyceraldehyde 3-phosphate  (cytosol)
   Genes: WP_077863339.1 or WP_143333117.1
   Rhea 18585, 18588; KEGG R01015; MetaNetX MNXR104918

8. Glyceraldehyde-3-phosphate dehydrogenase (GAPD), EC 1.2.1.59, 1.2.1.12
   Glyceraldehyde 3-phosphate + NAD+ + Phosphate <=> 3-Phospho-D-glyceroyl phosphate + H+ + NADH  (cytosol)
   Genes: WP_004634496.1
   Rhea 10302, 10303; KEGG R01061; MetaNetX MNXR100040

9. Phosphoglycerate kinase (PGK), EC 2.7.2.3
   3-Phospho-D-glycerate + ATP <=> 3-Phospho-D-glyceroyl phosphate + ADP  (cytosol)
   Genes: WP_077862160.1
   Rhea 14801, 14802; KEGG R01512; MetaNetX MNXR102538

10. Transaldolase (TALA), EC 2.2.1.2
   Glyceraldehyde 3-phosphate + Sedoheptulose 7-phosphate <=> D-Erythrose 4-phosphate + D-Fructose 6-phosphate  (cytosol)
   Genes: WP_112788900.1 or WP_143333124.1
   Rhea 17054, 17053; KEGG R01827; MetaNetX MNXR104715

11. Transketolase (TKT2), EC 2.2.1.1
   D-Erythrose 4-phosphate + D-Xylulose 5-phosphate <=> D-Fructose 6-phosphate + Glyceraldehyde 3-phosphate  (cytosol)
   Genes: WP_143333540.1
   Rhea 27629, 27628; KEGG R01830; MetaNetX MNXR104869

12. Formate-tetrahydrofolate ligase (FTHFLi), EC 6.3.4.3
   ATP + Formate + 5,6,7,8-Tetrahydrofolate => 10-Formyltetrahydrofolate + ADP + Phosphate  (cytosol)
   Genes: WP_111949608.1 or WP_143332981.1
   Rhea 20221, 20222; KEGG R00943; MetaNetX MNXR99672

13. Methenyltetrahydrofolate cyclohydrolase (MTHFC), EC 3.5.4.9
   H2O + 5,10-Methenyltetrahydrofolate <=> 10-Formyltetrahydrofolate + H+  (cytosol)
   Genes: WP_111949608.1 or WP_111951207.1 or WP_143332981.1
   Rhea 23702, 23703; KEGG R01655; MetaNetX MNXR101748

14. Fumarase (FUM), EC 4.2.1.2
   Fumarate + H2O <=> L-Malate  (cytosol)
   Genes: WP_143332983.1
   Rhea 12463, 12462; KEGG R01082; MetaNetX MNXR99705

15. Malic enzyme (NAD) (ME1), EC 1.1.1.39, 1.1.1.38
   L-Malate + NAD+ => CO2 + NADH + Pyruvate  (cytosol)
   Genes: WP_143333649.1
   Rhea 12653, 12656; KEGG R00214; MetaNetX MNXR101446

16. Pyruvate carboxylase (PC), EC 6.4.1.1
   ATP + Bicarbonate + Pyruvate => ADP + H+ + Oxaloacetate + Phosphate  (cytosol)
   Genes: WP_143333872.1
   Rhea 20846, 20847; KEGG R00344; MetaNetX MNXR102391

17. Pyruvate dehydrogenase (PDH), EC 1.2.4.1, 1.2.1.-, 1.2.1.51, 2.3.1.12, 1.8.1.4
   CoA + NAD+ + Pyruvate => Acetyl-CoA + CO2 + NADH  (cytosol)
   Genes: WP_143333137.1 or (WP_004635707.1 and WP_111950218.1 and WP_143333583.1) or (WP_004635706.1 and WP_004635707.1 and WP_111950218.1 and WP_143333583.1)
   Rhea 28042, 28043; KEGG R00209; MetaNetX MNXR102425

18. Acetyl-CoA C-acetyltransferase (ACACT1r), EC 2.3.1.9
   2 Acetyl-CoA <=> Acetoacetyl-CoA + CoA  (cytosol)
   Genes: WP_143333054.1 or WP_143333907.1
   Rhea 21036, 21037; KEGG R00238; MetaNetX MNXR95194

19. 3-hydroxyacyl-CoA dehydrogenase (acetoacetyl-CoA) (HACD1), EC 1.1.1.35
   Acetoacetyl-CoA + H+ + NADH <=> (S)-3-Hydroxybutanoyl-CoA + NAD+  (cytosol)
   Genes: WP_112778781.1
   Rhea 30801, 30802; KEGG R01975; MetaNetX MNXR100541

20. 3-hydroxyacyl-CoA dehydratase (3-hydroxybutanoyl-CoA) (ECOAH1), EC 4.2.1.55, 4.2.1.150, 4.2.1.17
   (S)-3-Hydroxybutanoyl-CoA <=> Crotonoyl-CoA + H2O  (cytosol)
   Genes: WP_112778781.1
   Rhea 26561, 26560; KEGG R03026; MetaNetX MNXR97883

21. Acyl-CoA dehydrogenase (butanoyl-CoA) (ACOAD1), EC 1.3.99.2, 1.3.1.44
   Crotonoyl-CoA + H+ + NADH => Butanoyl-CoA + NAD+  (cytosol)
   Genes: WP_143333530.1
   KEGG R01171; MetaNetX MNXR95305

22. Acetyl-CoA carboxylase (ACCOAC), EC 6.4.1.2
   Acetyl-CoA + ATP + Bicarbonate => ADP + H+ + Malonyl-CoA + Phosphate  (cytosol)
   Genes: WP_112779027.1 or WP_143333039.1 or (WP_112779027.1 and WP_143333038.1) or (WP_112779027.1 and WP_143333039.1) or (WP_112779026.1 and WP_112779027.1 and WP_143333039.1) or (WP_112779027.1 and WP_143333038.1 and WP_143333039.1)
   Rhea 11310, 11311; KEGG R00742; MetaNetX MNXR95219

23. Serine O-acetyltransferase (SERAT), EC 2.3.1.30
   Acetyl-CoA + L-Serine <=> O-Acetyl-L-serine + CoA  (cytosol)
   Genes: WP_077862601.1
   Rhea 24563, 24561; KEGG R00586; MetaNetX MNXR104275

24. Pyruvate flavodoxin oxidoreductase (PFOR), EC 1.2.7.-, 1.2.7.1
   CoA + H+ + Pyruvate + Flavodoxin (oxidized) - obsolete => Acetyl-CoA + CO2 + Flavodoxin (reduced) - obsolete  (cytosol)
   KEGG R10866; MetaNetX MNXR102515

25. Malic enzyme (NADP) (ME2), EC 1.1.1.40
   L-Malate + NADP+ => CO2 + NADPH + Pyruvate  (cytosol)
   Genes: WP_143333649.1
   Rhea 18254, 18255; KEGG R00216; MetaNetX MNXR101443

26. Glycine hydroxymethyltransferase, reversible (GHMT2r), EC 2.1.2.1
   L-Serine + 5,6,7,8-Tetrahydrofolate <=> Glycine + H2O + 5,10-Methylenetetrahydrofolate  (cytosol)
   Genes: WP_143333505.1
   Rhea 15481, 15482; KEGG R00945; MetaNetX MNXR100142

27. Glycine Cleavage System (GLYCL), EC 1.8.1.4, 2.1.2.10, 1.4.4.2
   Glycine + NAD+ + 5,6,7,8-Tetrahydrofolate => CO2 + 5,10-Methylenetetrahydrofolate + NADH + Ammonium  (cytosol)
   Genes: WP_077862299.1 or WP_111950707.1 or (WP_143333137.1 and WP_143333372.1 and WP_143333373.1 and WP_143333374.1) or (WP_111950707.1 and WP_143333137.1 and WP_143333372.1 and WP_143333373.1 and WP_143333374.1)
   Rhea 27761, 27760; KEGG R01221; MetaNetX MNXR100330

28. Methylenetetrahydrofolate dehydrogenase (NADP) (MTHFD), EC 1.5.1.5
   5,10-Methylenetetrahydrofolate + NADP+ <=> 5,10-Methenyltetrahydrofolate + NADPH  (cytosol)
   Genes: WP_111949608.1
   Rhea 22815, 22812; KEGG R01220; MetaNetX MNXR101749

29. 5,10-methylenetetrahydrofolate reductase (NADH) (MTHFR2), EC 1.5.1.20
   2 H+ + 5,10-Methylenetetrahydrofolate + NADH => 5-Methyltetrahydrofolate + NAD+  (cytosol)
   Genes: WP_004634637.1
   Rhea 19821, 19824; KEGG R07168; MetaNetX MNXR101751

30. 5,10-methylenetetrahydrofolate reductase (NADH) (MTHFR2_1), EC 1.5.1.20
   H+ + 5,10-Methylenetetrahydrofolate + NADH => 5-Methyltetrahydrofolate + NAD+  (cytosol)
   Genes: WP_004634637.1
   Rhea 19821, 19824; KEGG R07168; MetaNetX MNXR101751

31. Glutamate dehydrogenase (NADP) (GLUDy), EC 1.4.1.4, 1.4.1.13, 1.4.1.3
   L-Glutamate + H2O + NADP+ <=> 2-Oxoglutarate + H+ + NADPH + Ammonium  (cytosol)
   Genes: WP_143333535.1
   Rhea 11615, 11613; KEGG R00248; MetaNetX MNXR100086

32. 2-Oxogluterate dehydrogenase (AKGDH), EC 1.2.4.2, 1.8.1.4, 2.3.1.61, 1.2.1.52
   2-Oxoglutarate + CoA + NAD+ => CO2 + NADH + Succinyl-CoA  (cytosol)
   Genes: WP_111950218.1
   Rhea 27789, 27788; KEGG R08549; MetaNetX MNXR95655

33. Hydroxypyruvate reductase (NADH) (HPYRRx), EC 1.1.1.81, 1.1.1.29, 1.1.1.26
   H+ + Hydroxypyruvate + NADH => (R)-Glycerate + NAD+  (cytosol)
   Genes: WP_143333018.1
   Rhea 17906, 17905; KEGG R01388; MetaNetX MNXR100325

34. Glycerate kinase (GLYCK), EC 2.7.1.31
   ATP + (R)-Glycerate => 3-Phospho-D-glycerate + ADP + H+  (cytosol)
   Genes: WP_143333127.1
   Rhea 23519, 23516; KEGG R01514; MetaNetX MNXR100328

35. Phosphoglycerate mutase (PGM), EC 5.4.2.11, 5.4.2.1, 5.4.2.12
   D-Glycerate 2-phosphate <=> 3-Phospho-D-glycerate  (cytosol)
   Genes: WP_111949258.1
   Rhea 15901, 15902; KEGG R01518; MetaNetX MNXR102547

36. Glycerate kinase (GLYCK2), EC 2.7.1.165, 2.7.1.31
   ATP + (R)-Glycerate => D-Glycerate 2-phosphate + ADP + H+  (cytosol)
   Genes: WP_143333127.1
   Rhea 27379, 27378; KEGG R08572; MetaNetX MNXR100329

37. Enolase (ENO), EC 4.2.1.11
   D-Glycerate 2-phosphate <=> H2O + Phosphoenolpyruvate  (cytosol)
   Genes: WP_004634487.1
   Rhea 10166, 10167; KEGG R00658; MetaNetX MNXR97932

38. Pyruvate kinase (PYK), EC 2.7.1.40
   ADP + H+ + Phosphoenolpyruvate => ATP + Pyruvate  (cytosol)
   Genes: WP_004635767.1
   Rhea 18160, 18159; KEGG R00200; MetaNetX MNXR103371

39. 6-phosphogluconolactonase (PGL), EC 3.1.1.31
   6-phospho-D-glucono-1,5-lactone + H2O => 6-Phospho-D-gluconate + H+  (cytosol)
   Genes: WP_143333080.1
   Rhea 12559, 12558; KEGG R02035; MetaNetX MNXR102539

40. Phosphogluconate dehydrogenase (GND), EC 1.1.1.351, 1.1.1.44
   6-Phospho-D-gluconate + NADP+ => CO2 + NADPH + D-Ribulose 5-phosphate  (cytosol)
   Genes: WP_143333478.1
   Rhea 10119, 10117; KEGG R01528; MetaNetX MNXR100389

41. Ribulose 5-phosphate 3-epimerase (RPE), EC 5.1.3.1
   D-Ribulose 5-phosphate <=> D-Xylulose 5-phosphate  (cytosol)
   Genes: WP_143333289.1
   Rhea 13680, 13679; KEGG R01529; MetaNetX MNXR104083

42. Phosphoglycolate phosphatase (PGLYCP), EC 3.1.3.18
   2-Phosphoglycolate + H2O => Glycolate + Phosphate  (cytosol)
   Genes: WP_143333608.1
   Rhea 14370, 14371; KEGG R01334; MetaNetX MNXR102543

43. Propionyl-CoA carboxylase (PPCOAC), EC 6.4.1.3
   ATP + Bicarbonate + Propanoyl-CoA => ADP + H+ + (S)-Methylmalonyl-CoA + Phosphate  (cytosol)
   Rhea 23722, 23723; KEGG R01859; MetaNetX MNXR103100